Organism: Homo sapiens
Source: HGNC, mainclass

Members (7):
- ENPP1, ENPP2, ENPP3, ENPP4, ENPP5, ENPP6, ENPP7

Category: Ectonucleotide pyrophosphatase/phosphodiesterase family